ckk-1
Caenorhabditis elegans, iPTMnet

Note: the organism is that of the substrates

Substrates (phosphorylation sites) (1):
- cmk-1 (Calcium/calmodulin-dependent protein kinase type 1): T179 (UniProt); PMID 10428833
